Relations of Homo sapiens MIR429 in Comparative Toxicogenomics Database, through Pathway Commons
This database curates links between chemicals and genes. Its gene-to-gene pairs are inferred by rule, often only because both genes are linked to the same chemical, so the cited papers may not show a direct effect.

MIR429 has its state changed by DICER1 [PMID 25351418].
MIR429 is affected by 17beta-estradiol [PMID 33419253]; Aflatoxin B2 alpha [PMID 30157460]; arsenite(3-) [PMID 22728250]; benzo[a]pyrene [PMID 27901495]; bisphenol A [PMID 33419253]; dioxygen [PMID 25351418]; endosulfan [PMID 36513242]; sodium arsenite [PMID 21292642]; triclosan [PMID 30510588]; zearalenone [PMID 33419253].